Development of Traditional Chinese Medicine in combination with EGFR Inhibitors against Cancer
Development of Traditional Chinese Medicine in combination with EGFR Inhibitors against Cancer. Xiao Chen, et al. J Cancer. 2025;16(8). PMC12170998, F2

Schematic representation depicting the epidermal growth factor receptor signal transduction pathway

Text mining of the figure suggests these Homo sapiens genes: EGFR, PTEN, MTOR
